MNXR133955: pyruvate kinase

Reaction: Adenosine-1-oxide 5'-diphosphate + phosphoenolpyruvate = Adenosine-1-oxide 5'-triphosphate + pyruvate
Not balanced or not checked.
EC numbers: 2.7.1.40 (pyruvate kinase)

The same reaction in each source database:
- SABIO-RK 9740: Phosphoenolpyruvate + Adenosine-1-oxide 5'-diphosphate = Pyruvate + Adenosine-1-oxide 5'-triphosphate
